KDM4C
Organism: Homo sapiens
Identifier: Q9H3R0
Protein name: Lysine-specific demethylase 4C

Regulation collected from pathway and interaction resources:
- EIF2AK2 (Interferon-induced, double-stranded RNA-activated protein kinase) inhibits KDM4C [PhosphoSite, REACH, SIGNOR, Sparser; PMID 31888886, 32723561]
- CASP3 complex inhibits KDM4C [SIGNOR; PMID 29207681]
- CASP3 (Caspase-3) inhibits KDM4C [SIGNOR; PMID 29207681]
- Signalling regulators without a cited paper, each activates KDM4C: CDK4 [Wang]
- HIF1A (Hypoxia-inducible factor 1-alpha) induces transcription of KDM4C [HOCOMOCO, HTRIdb, PAZAR, SIGNOR, DoRothEA confidence C; PMID 32938217, 19828020, 21447827]
- EPAS1 (Endothelial PAS domain-containing protein 1) induces transcription of KDM4C [SIGNOR; PMID 32938217]
- FOXP3 (Forkhead box protein P3) regulates transcription of KDM4C [HTRIdb; PMID 20554955]
- POU5F1 (POU domain, class 5, transcription factor 1) induces transcription of KDM4C [ExTRI, NTNU.Curated, ReMap, DoRothEA confidence D; PMID 17938240]
- Transcription factors without a cited paper, each regulates transcription of KDM4C: E2F1 [PAZAR, RegNetwork, TRED, DoRothEA confidence A]
- Phosphorylation at Ser918 by EIF2AK2 [PhosphoSite, REACH, SIGNOR, Sparser; PMID 31888886, 32723561]

Intercellular roles and location: intracellular, receptor
NetPath pathways: Androgen receptor (AR)